Pathway: glycine biosynthesis
Organism: Thermoplasma volcanium (strain ATCC 51530 / DSM 4299 / JCM 9571 / NBRC 15438 / GSS1)

Class: Amino-acid biosynthesis

Sub-pathway: glycine from L-serine
Step 1 of 1: Serine hydroxymethyltransferase, gene glyA (TV0046), UniProt Q97CQ5, EC 2.1.2.-
  Cofactors: pyridoxal 5'-phosphate
  Location: Cytoplasm
  Function: Catalyzes the reversible interconversion of serine and glycine with a modified folate serving as the one-carbon carrier. Also exhibits a pteridine-independent aldolase activity toward beta-hydroxyamino acids, producing glycine and aldehydes, via a retro-aldol mechanism.
  Evidence for the pathway: by sequence model
